References for The Peptide-based Ionophore (PbI) Family (TC 2.B.144)

Pérez-Pérez, M., A. Fuertes, and J. Montenegro. (2025). Synthetic peptide scaffolds as ion channels and molecular carriers. Curr Opin Chem Biol 84: 102563.